MNXR186223: reaction in the MetaNetX namespace

Reaction: 3-[(2Z,4Z)-5-carbamoyl-3-(dimethylamino)-4-hydroxypenta-2,4-dien-1-yl]-1,8-dihydroxy-4-methylnaphthalene-2-carboxylate + NADP(+) + 2 carbon monoxide(1+) + 2 H2O = 2 H(+) + O2 + NADPH + tetracycline
Mass and charge balanced.
Compounds:
- 3-[(2Z,4Z)-5-carbamoyl-3-(dimethylamino)-4-hydroxypenta-2,4-dien-1-yl]-1,8-dihydroxy-4-methylnaphthalene-2-carboxylate (MNXM1368578; seedM:cpd34016), C20H21N2O6, charge -1, SMILES CC1=C(C/C=C(/C(=O)CC(N)=O)N(C)C)C(C(=O)[O-])=C(O)C2=C(O)C=CC=C12
- NADP(+) (MNXM5; chebi:58349), C21H25N7O17P3, charge -3, SMILES NC(=O)C1=CC=C[N+]([C@@H]2O[C@H](COP(=O)([O-])OP(=O)([O-])OC[C@H]3O[C@@H](N4C=NC5=C4N=CN=C5N)[C@H](OP(=O)([O-])[O-])[C@@H]3O)[C@@H](O)[C@H]2O)=C1
- carbon monoxide(1+) (MNXM726638; chebi:58072), CHO, charge 1, SMILES [H]C#[O+]
- H2O (WATER; mnx:WATER), H2O, charge 0, SMILES [H]O[H]
- H(+) (MNXM1; mnx:PROTON), H, charge 1, SMILES [H+]
- O2 (MNXM735438; chebi:15379), O2, charge 0, SMILES O=O
- NADPH (MNXM738702; chebi:57783), C21H26N7O17P3, charge -4, SMILES NC(=O)C1=CN([C@@H]2O[C@H](COP(=O)([O-])OP(=O)([O-])OC[C@H]3O[C@@H](N4C=NC5=C4N=CN=C5N)[C@H](OP(=O)([O-])[O-])[C@@H]3O)[C@@H](O)[C@H]2O)C=CC1
- tetracycline (MNXM97613; chebi:77932), C22H24N2O8, charge 0, SMILES C[NH+](C)[C@@H]1C([O-])=C(C(N)=O)C(=O)[C@@]2(O)C(O)=C3C(=O)C4=C(C=CC=C4O)[C@@](C)(O)[C@H]3C[C@@H]12

The same reaction in each source database:
- ModelSEED rxn45297: NADPH + O2 + 3 H+ + Tetracycline = 2 H2O + NADP + 2 CO + 3-[(2Z,4Z)-5-carbamoyl-3-(dimethylamino)-4-hydroxypenta-2,4-dien-1-yl]-1,8-dihydroxy-4-methylnaphthalene-2-carboxylate
